Curated chemical-gene interactions, Comparative Toxicogenomics Database
Organism: Bos taurus

Effects on cell and tissue processes:
- the compound inhibits the reaction [KNG1 protein modified form results in increased positive regulation of cytosolic calcium ion concentration], in Adrenal Medulla, Chromaffin Cells, Cells, Cultured (PMID 12183654)

Compound: 1-(6-((3-methoxyestra-1,3,5(10)-trien-17-yl)amino)hexyl)-1H-pyrrole-2,5-dione (MeSH C060229)
